MNXR150659: reaction in the MetaNetX namespace

Reaction: ent-isokauren-2beta-ol (MNXM1372178) + an oxidized flavin (MNXM729100) + H2O (WATER) = ent-isokaurene (MNXM2822) + a reduced flavin (MNXM728238) + O2 (MNXM735438)
Not balanced or not checked.
Compounds:
- ent-isokauren-2beta-ol (MNXM1372178; chebi:140188), C20H32O, charge 0, SMILES CC1=C[C@@]23CC[C@@H]4C(C)(C)C[C@H](O)C[C@@]4(C)[C@@H]2CC[C@@H]1C3
- an oxidized flavin (MNXM729100; chebi:60531), C12H8N4O2*, charge -1, SMILES [*]N1C2=CC(C)=C(C)C=C2N=C2C(=O)[N-]C(=O)N=C21
- H2O (WATER; mnx:WATER), H2O, charge 0, SMILES [H]O[H]
- ent-isokaurene (MNXM2822; chebi:50783), C20H32, charge 0, SMILES CC1=C[C@@]23CC[C@@H]4C(C)(C)CCC[C@@]4(C)[C@@H]2CC[C@@H]1C3
- a reduced flavin (MNXM728238; chebi:62787), C12H11N4O2*, charge 0, SMILES [*]N1C2=CC(C)=C(C)C=C2NC2=C1NC(=O)NC2=O
- O2 (MNXM735438; chebi:15379), O2, charge 0, SMILES O=O

The same reaction in each source database:
- MetaCyc RXN-12879: ent-isokaurene + dioxygen + a reduced [NADPH-hemoprotein reductase] => ent-isokauren-2beta-ol + H2O + an oxidized [NADPH-hemoprotein reductase]
